A mathematical model


Rules and equations
- d(v)/dt = (i_dc(t, idc) + amp * iext(t) + dc_noise + nd - gna * minf(v, beta_m, gamma_m) * (v - vna) - gk * y * (v - vk) - gl * (v - vl) - itf(v, mtinf(v), h, gtbar) - gadap * z * (v - vk)) / c
- d(y)/dt = phi_y * (yinf(v, beta_y, gamma_y) - y) / tauy(v, beta_y, gamma_y)
- d(h)/dt = qht * (htinf(v) - h) / tauht(v, apt)
- d(z)/dt = alpha_z * (zinf(v, beta_z, gamma_z) - z)
- nd = normal(0, 0.3)
- noise = dc_noise + nd
- stim = i_dc(t, idc) + amp * iext(t)
- t = time

Functions
- max(x, y) = {x if x > y; otherwise y}
- min(x, y) = {x if x < y; otherwise y}
- heav(x) = {0 if x < 0; 0.5 if x = 0; 1 if x > 0; otherwise 0}
- mod(x, y) = {x - y * ceiling(x / y) if x < 0 xor y < 0; otherwise x - y * floor(x / y)}
- i_dc(t, idc) = idc
- minf(v, beta_m, gamma_m) = 0.5 * (1 + tanh((v - beta_m) / gamma_m))
- yinf(v, beta_y, gamma_y) = 0.5 * (1 + tanh((v - beta_y) / gamma_y))
- tauy(v, beta_y, gamma_y) = 1 / cosh((v - beta_y) / (2 * gamma_y))
- itf(v, mt, ht, gtbar) = gtbar * mt^2 * ht * v
- mtinf(v) = 1 / (1 + exp((-(v + 60)) / 6.2))
- htinf(v) = 1 / (1 + exp((v + 84) / 4))
- tauht(v, apt) = 28 + apt * exp((v + 25) / (-10.5))
- zinf(v, beta_z, gamma_z) = 1 / (1 + exp((beta_z - v) / gamma_z))

Parameters
dc_noise (dc_noise = 6.9511) = 6.9511; c (c = 2) = 2; idc (idc = 32) = 32; amp (amp = 150) = 150; v (v = -50) = -50; y (y = 0) = 0; h (h = 0) = 0; z (z = 0) = 0; beta_m (beta_m = -1.2) = -1.2; gamma_m (gamma_m = 18) = 18; gna (gna = 20) = 20; vna (vna = 50) = 50
beta_y (beta_y = 0) = 0; gamma_y (gamma_y = 10) = 10; gk (gk = 20) = 20; vk (vk = -100) = -100; phi_y (phi_y = 0.15) = 0.15; gl (gl = 2) = 2; vl (vl = -70) = -70; gtbar (gtbar = 20) = 20; qht (qht = 2.5) = 2.5; apt (apt = 1) = 1; beta_z (beta_z = 0) = 0; gamma_z (gamma_z = 5) = 5
alpha_z (alpha_z = 0.005) = 0.005; gadap (gadap = 40) = 40

This is prescott_rubin_adap_noisestim.ode (SBML model, repository matthiaskoenig/sbmlutils).



XPP model
This model was converted from XPP ode format to SBML using sbmlutils-0.1.5a6.
# Modified Morris-Lecar model from Prescott (2008, 2008) + T-current from Rubin (2004) # modified from ml_salka.ode
#stim used in experiments, mean=0, std=0.1 table Iext stim.tab #Iext(t)=0
nd=normal(0,0.3) par dc_noise=6.9511 aux noise=dc_noise+nd
dV/dt = (i_dc(t)+amp*Iext(t)+dc_noise+nd-gna*minf(V)*(V-Vna)-gk*y*(V-VK)-gl*(V-Vl)-itf(V,mtinf(V),h)-gadap*z*(V-VK))/c dy/dt = phi_y*(yinf(V)-y)/tauy(V) dh/dt = qht*(htinf(V)-h)/tauht(V) dz/dt = alpha_z*(zinf(V)-z) par c=2
i_dc(t)=idc # idc is -20.89 voor -80, -2 voor -70, 16.27 voor -60, 31.43 voor -50 par idc=32 par amp=150 aux stim=i_dc(t)+amp*Iext(t)
init V=-50, y=0, h=0, z=0
# FAST INWARD CURRENT (INa or activation variable) # This is assumed to activate instantaneously with changes in voltage # voltage-dependent activation curve is described by m minf(V)=.5*(1+tanh((V-beta_m)/gamma_m)) # maximal conductance and reversal potential par beta_m=-1.2,gamma_m=18 par gna=20,vna=50
# DELAYED RECTIFIER CURRENT (IKdr or recovery variable) # this current activates more slowly than INa # In this code, activation of IKdr is controlled by y yinf(V)=.5*(1+tanh((V-beta_y)/gamma_y)) tauy(V)=1/cosh((V-beta_y)/(2*gamma_y)) # in the 2D model, varying beta_w shifts the w activation curve (w=y here) and can convert the neuron between class 1, 2, and 3 par beta_y=0, gamma_y=10 # maximal conductance and reversal potential par gk=20, vk=-100, phi_y=0.15
# LEAK CURRENT (Il) # just a passive leak conductance par gl=2, vl=-70
# T CURRENT (IT) itf(v,mt,ht)=gtbar*mt^2*ht*v # fast (instantaneous) activation mtinf(v) = 1/(1+exp(-(v+60)/6.2)) # slow inactivation htinf(v) = 1/(1+exp((v+84)/4)) tauht(v)=(28+apt*exp((v+25)/(-10.5))) par gtbar=20,qht=2.5,apt=1
# Adaptation current zinf(v)=1/(1+exp((beta_z-v)/gamma_z)) # deze parameters zijn om hem op Destexhe 1993 K2 stroom te laten lijken # par beta_z=-43, gamma_z=17, alpha_z=0.08, gadap=2 # Deze zijn voor de 'AHP-stroom' par beta_z=0, gamma_z=5, alpha_z=0.005, gadap=40 # en deze voor de 'M-stroom' #par beta_z=-35, gamma_z=5, alpha_z=0.005, gadap=2 # NB alpha_z lijk op 1/tau
# following parameters control duration of simulation and axes of default plot @ total=303000,xlo=0,xhi=6000,ylo=-100,yhi=50 #@ total=12000,xlo=0,xhi=6000,ylo=-100,yhi=50 @ meth=euler, dt=0.1, bounds=1000 @ MAXSTOR=3030010 @ OUTPUT=prescott_rubin_adap.dat
done
This file has been produced by sbmlutils.
Copyright © 2017 Matthias Koenig
Redistribution and use of any part of this model, with or without modification, are permitted provided that the following conditions are met:
Redistributions of this SBML file must retain the above copyright notice, this list of conditions and the following disclaimer.
Redistributions in a different form must reproduce the above copyright notice, this list of conditions and the following disclaimer in the documentation and/or other materials provided with the distribution.